GlpR regulon
Salmonella typhimurium LT2, RegPrecise 3

Biological process: Glycerol utilization
Effector: Glycerol 3-phosphate
Regulator family: DeoR
Regulator locus tag: STM3523
Regulog: GlpR - Enterobacteriales
Regulator type: Transcription factor
Regulation mode: repressor
Size: 12 genes in 6 operons
Method: comparative genomics reconstruction; positions are relative to the first gene's start codon

Regulated operons:
- glpR. Site: TGCGCGAAAACGAACG at -112 (score 4.7). Genes: glpR (STM3523): glycerol-3-phosphate regulon repressor.
- glpD. Site: TGTTCGATAACGAACA at -50 (score 5.3). Genes: glpD (STM3526): aerobic glycerol-3-phosphate dehydrogenase.
- glpT-glpQ. Site: TGTTTGATTTCGCGCA at -219 (score 3.9). Genes: glpT (STM2283): glycerol-3-phosphate transporter; glpQ (STM2282): glycerophosphoryl diester phosphodiesterase.
- glpA-glpB-glpC. Site: TGCGCGAAATCAAACA at -69 (score 5). Genes: glpA (STM2284): anaerobic glycerol-3-phosphate dehydrogenase subunit A; glpB (STM2285): anaerobic glycerol-3-phosphate dehydrogenase subunit B; glpC (STM2286): anaerobic glycerol-3-phosphate dehydrogenase subunit C.
- glpF-glpK-glpX. Sites: GGCGCGATAACGCTCA at -164 (score 4.2); TGCTCGTTAACGATAA at -101 (score 5.2). Genes: glpF (STM4087): glycerol uptake facilitator protein; glpK (STM4086): glycerol kinase; glpX (STM4085): fructose 1,6-bisphosphatase II.
- glpE-glpG. Site: TGTTCGTTATCGAACA at -164 (score 5.3). Genes: glpE (STM3525): thiosulfate sulfurtransferase; glpG (STM3524): membrane protein GlpG.
